Pathway figure: A hypothetical mechanism of action of sedative doses of THIP on the D-GABAA receptors, followed by activation of CRF neurons in the ovBNST and persistent neuroplasticity in DA neurons of the VTA
Paper: Conditioned Aversion and Neuroplasticity Induced by a Superagonist of Extrasynaptic GABAA Receptors: Correlation With Activation of the Oval BNST Neurons and CRF Mechanisms. Elena de Miguel, et al. Front Mol Neurosci. 2019;12:130. PMC6543524, F5

Caption: A hypothetical mechanism of action of sedative doses of THIP on the δ-GABAA receptors, followed by activation of CRF neurons in the ovBNST and persistent neuroplasticity in DA neurons of the VTA. Briefly, THIP selectively activates the ovBNST CRF neurons via disinhibition of one of the GABAergic inputs to ovBNST, which are enriched with δ-GABAA receptors (e.g., in the central nucleus of amygdala, CeA). The release of CRF on VTA DA cells and signaling through CRF1 receptor/PKC/HCN pathway might increase firing rate and induce excitatory synapse neuroplasticity in VTA DA neurons.
